Peptidoglycan Biosynthesis in Thermotoga maritima MSB8
Subsystem of iLJ478, a genome-scale metabolic model of Thermotoga maritima MSB8. It holds 12 reactions and 10 genes.

1. D-alanine-D-alanine ligase (reversible), EC 6.3.2.4
   2 D-Alanine + ATP <=> ADP + D-Alanyl-D-alanine + H+ + Phosphate  (cytosol)
   Genes: TM0259

2. UDP-N-acetylmuramoyl-L-alanyl-D-glutamyl-L-lysyl-D-alanyl-D-alanine synthetase (gamma-glutamate), EC 6.3.2.10
   D-Alanyl-D-alanine + ATP + UDP-N-acetylmuramoyl-L-alanyl-gamma-D-glutamyl-L-lysine => ADP + Phosphate + UDP-N-acetylmuramoyl-L-alanyl-gamma-D-glutamyl-L-lysyl-D-alanyl-D-alanine  (cytosol)
   Genes: TM0236

3. Phospho-N-acetylmuramoyl-pentapeptide-transferase (gamma-glutamate), EC 2.7.8.13
   UDP-N-acetylmuramoyl-L-alanyl-gamma-D-glutamyl-L-lysyl-D-alanyl-D-alanine + Undecaprenyl phosphate => Undecaprenyl-diphospho-N-acetylmuramoyl-L-alanyl-gamma-D-glutamyl-L-lysyl-D-alanyl-D-alanine + UMP  (cytosol)
   Genes: mraY [TM0235]

4. UDP-N-acetylglucosamine-N-acetylmuramyl-(pentapeptide)pyrophosphoryl-undecaprenol N-acetylglucosamine transferase, EC 2.4.1.227
   Undecaprenyl-diphospho-N-acetylmuramoyl-L-alanyl-gamma-D-glutamyl-L-lysyl-D-alanyl-D-alanine + UDP-N-acetyl-D-glucosamine => H+ + Undecaprenyl-diphospho-N-acetylmuramoyl-(N-acetylglucosamine)-L-alanyl-gamma-D-glutamyl-L-lysyl-D-alanyl-D-alanine + UDP  (cytosol)
   Genes: TM0232

5. Glutamine synthetase (uaaGgla), EC 6.3.5.-, 6.3.1.2
   ATP + Ammonium + Undecaprenyl-diphospho-N-acetylmuramoyl-(N-acetylglucosamine)-L-alanyl-gamma-D-glutamyl-L-lysyl-D-alanyl-D-alanine => ADP + H+ + Phosphate + Undecaprenyl-diphospho-N-acetylmuramoyl-(N-acetylglucosamine)-L-alanyl-D-isoglutaminyl-L-lysyl-D-alanyl-D-alanine  (cytosol)
   Genes: TM0943

6. Peptidoglycan subunit synthesis
   Undecaprenyl-diphospho-N-acetylmuramoyl-(N-acetylglucosamine)-L-alanyl-gamma-D-glutamyl-L-lysyl-D-alanyl-D-alanine => H+ + Peptidoglycan subunit of Thermotoga maritima + Undecaprenyl diphosphate  (cytosol)

7. Undecaprenyl-diphosphatase
   H2O + Undecaprenyl diphosphate => H+ + Phosphate + Undecaprenyl phosphate  (cytosol)

8. UDP-N-acetylglucosamine 1-carboxyvinyltransferase, EC 2.5.1.7
   Phosphoenolpyruvate + UDP-N-acetyl-D-glucosamine <=> Phosphate + UDP-N-acetyl-3-O-(1-carboxyvinyl)-D-glucosamine  (cytosol)
   Genes: TM0108

9. UDP-N-acetylenolpyruvoylglucosamine reductase, EC 1.3.1.98
   H+ + NADPH + UDP-N-acetyl-3-O-(1-carboxyvinyl)-D-glucosamine => NADP+ + UDP-N-acetylmuramate  (cytosol)
   Genes: murB [TM1714]

10. UDP-N-acetylmuramoyl-L-alanine synthetase, EC 6.3.2.8
   L-Alanine + ATP + UDP-N-acetylmuramate => ADP + H+ + Phosphate + UDP-N-acetylmuramoyl-L-alanine  (cytosol)
   Genes: TM0231

11. UDP-N-acetylmuramoyl-L-alanyl-D-glutamate synthetase, EC 6.3.2.9
   ATP + D-Glutamate + UDP-N-acetylmuramoyl-L-alanine => ADP + H+ + Phosphate + UDP-N-acetylmuramoyl-L-alanyl-D-glutamate  (cytosol)
   Genes: TM0234

12. UDP-N-acetylmuramoyl-L-alanyl-D-glutamyl-L-lysine synthetase (gamma-glutamate), EC 6.3.2.7
   ATP + L-Lysine + UDP-N-acetylmuramoyl-L-alanyl-D-glutamate => ADP + H+ + Phosphate + UDP-N-acetylmuramoyl-L-alanyl-gamma-D-glutamyl-L-lysine  (cytosol)
   Genes: TM0237

Genes: TM0259, TM0943, TM0237, mraY, TM0108, TM0232, TM0234, TM0231, murB, TM0236